Organism: Salinispora tropica (strain ATCC BAA-916 / DSM 44818 / JCM 13857 / NBRC 105044 / CNB-440)

Sub-pathway: CoA from (R)-pantothenate
Step 4 of 5: Phosphopantetheine adenylyltransferase, gene coaD (Strop_1282), UniProt A4X4F2, EC 2.7.7.3
  (R)-4'-phosphopantetheine + ATP + H(+) = 3'-dephospho-CoA + diphosphate [RHEA:19801]
  Cofactors: Mg(2+)
  Location: Cytoplasm
  Evidence for the pathway: by sequence model

Pathway: coenzyme A biosynthesis (cofactor biosynthesis) in Salinispora tropica (strain ATCC BAA-916 / DSM 44818 / JCM 13857 / NBRC 105044 / CNB-440).
